Uncovering the ‘sphinx’ of sphingosine 1‐phosphate signalling: from cellular events to organ morphogenesis
Uncovering the ‘sphinx’ of sphingosine 1‐phosphate signalling: from cellular events to organ morphogenesis. Mengqiao Cui, et al. Biol Rev Camb Philos Soc. 2022 Feb;97(1):251-272. PMC9292677, F1

Overview of compartmentalized sphingosine 1‐phosphate (S1P) metabolism and inside–out signalling. S1P can be produced from de novo biosynthesis or from the salvage pathway of sphingolipid metabolism. In de novo sphingolipid biosynthesis, the condensation of serine and palmitoyl‐CoA at the endoplasmic reticulum (ER) generates ceramide (Cer), which can be converted to sphingosine (Sph) and then phosphorylated to S1P by sphingosine kinases (SPHKs). Ceramide can also be transported to Golgi to generate ceramide 1‐phosphate (C1P), sphingomyelin (SM) or glucosylceramide (GSL). In the salvage pathway, ceramide is generated through degradation of SM or GSL before converting to Sph and subsequently S1P, which occurs primarily in the lysosome. SPHK1 catalyses phosphorylation of Sph mainly at the cell plasma membrane (PM), and its translocation from the nucleus to the PM is driven by agonists through an extracellular signal‐related kinase (ERK) and Ca2+‐dependent SPHK1 phosphorylation. SPHK2 functions at the nucleus, ER and mitochondria, and its nuclear export depends on phorbol 12‐myristate 13‐acetate (PMA) and protein kinase D (PKD)‐mediated SPHK2 phosphorylation. The nuclear export of both SPHK1 and SPHK2 also depends on chromosomal region maintenance 1 (CRM1). Intracellular S1P is eventually degraded by either S1P lyase (SPL) or S1P phosphatases (SPPs). Extracellular S1P is dephosphorylated to sphingosine by lipid phosphate phosphatases (LPPs) localized at the PM. S1P induces a series of signalling pathways by activating S1P receptors after being exported outside cells by transporters, or by directly binding with intracellular protein targets.

Text mining of the figure suggests these Homo sapiens genes: SPHK1, SPHK2, LPP
Text mining of the figure suggests these Mus musculus genes: Sphk1, Sphk2, pma, Lpp
